Enzyme: 4'-phospho-dehydrooxetanocin synthase
EC 5.3.99.13
Also called: oxsB (gene name)

Reactions in KEGG
* dAMP + S-Adenosyl-L-methionine <=> 4'-Phospho-dehydrooxetanocin + 5'-Deoxyadenosine + L-Methionine (R13375)
* S-Adenosyl-L-methionine + Reduced acceptor <=> 5'-Deoxyadenosin-5'-yl radical + L-Methionine + Acceptor (R13373)
* 5'-Deoxyadenosin-5'-yl radical + dAMP + Acceptor <=> 4'-Phospho-dehydrooxetanocin + 5'-Deoxyadenosine + Reduced acceptor (R13374)

Orthologs
* 4'-phospho-dehydrooxetanocin synthase (oxsB, K27872)
